MNXR161364: Phospholipid: diacylglycerol acyltransferase (16:1(9Z)/16:1(9Z)/18:3(6Z,9Z,12Z))

Reaction: Phosphatidylethanolamine(16:0/18:3(6Z,9Z,12Z)) (MNXM1093851) + 1,2-Diacyl-sn-glycerol (dihexadec-9-enoyl, n-C16:1) (MNXM3774) = Triacylglycerol (16:1(9Z)/16:1(9Z)/18:3(6Z,9Z,12Z)) (MNXM1094198) + 1-hexadecanoyl-sn-glycero-3-phosphoethanolamine (MNXM32511)
Not balanced or not checked.

The same reaction in each source database:
- BiGG PLDAGAT_HDE_HDE_GLNA_PE_10_c (Phospholipid: diacylglycerol acyltransferase (16:1(9Z)/16:1(9Z)/18:3(6Z,9Z,12Z))): 1-Acyl-sn-glycero-3-phosphoethanolamine (n-C16:0) + Triacylglycerol (16:1(9Z)/16:1(9Z)/18:3(6Z,9Z,12Z)) = 1,2-Diacyl-sn-glycerol (dihexadec-9-enoyl, n-C16:1) + Phosphatidylethanolamine(16:0/18:3(6Z,9Z,12Z))
